UMP biosynthesis via de novo pathway in Salmonella choleraesuis (strain SC-B67)

Class: Pyrimidine metabolism

Sub-pathway: (S)-dihydroorotate from bicarbonate
Step 2 of 3: Aspartate carbamoyltransferase catalytic subunit, gene pyrB (SCH_4315), UniProt Q57GE1, EC 2.1.3.2
  carbamoyl phosphate + L-aspartate = N-carbamoyl-L-aspartate + phosphate + H(+) [RHEA:20013]
  Evidence for the pathway: by sequence model
Step 3 of 3: Dihydroorotase, gene pyrC (SCH_1111), UniProt Q57QJ4, EC 3.5.2.3
  (S)-dihydroorotate + H2O = N-carbamoyl-L-aspartate + H(+) [RHEA:24296]
  Cofactors: Zn(2+)
  Function: Catalyzes the reversible cyclization of carbamoyl aspartate to dihydroorotate.
  Evidence for the pathway: by sequence model

Sub-pathway: orotate from (S)-dihydroorotate (quinone route)
Step 1 of 1: Dihydroorotate dehydrogenase (quinone), gene pyrD (SCH_1011), UniProt Q57QU4, EC 1.3.5.2
  (S)-dihydroorotate + a quinone = orotate + a quinol [RHEA:30187]
  Cofactors: FMN
  Location: Cell membrane; Peripheral membrane protein
  Function: Catalyzes the conversion of dihydroorotate to orotate with quinone as electron acceptor.
  Evidence for the pathway: by sequence model

Sub-pathway: UMP from orotate
Step 1 of 2: Orotate phosphoribosyltransferase, gene pyrE (SCH_3656), UniProt Q57IA0, EC 2.4.2.10
  orotidine 5'-phosphate + diphosphate = orotate + 5-phospho-alpha-D-ribose 1-diphosphate [RHEA:10380]
  Cofactors: Mg(2+)
  Evidence for the pathway: by sequence model
Step 2 of 2: Orotidine 5'-phosphate decarboxylase, gene pyrF (SCH_1702), UniProt Q57NV3, EC 4.1.1.23
  orotidine 5'-phosphate + H(+) = UMP + CO2 [RHEA:11596]
  Evidence for the pathway: by sequence model
